Reaction catalysed:
- L-histidyl-[translation elongation factor 2] + S-adenosyl-L-methionine = 2-[(3S)-amino-3-carboxypropyl]-L-histidyl-[translation elongation factor 2] + S-methyl-5'-thioadenosine + H(+)
Rhea reactions: L-histidyl-[translation elongation factor 2] + S-adenosyl-L-methionine = 2-[(3S)-amino-3-carboxypropyl]-L-histidyl-[translation elongation factor 2] + S-methyl-5'-thioadenosine + H(+) (RHEA:36783)
Cofactors recorded on its proteins: [4Fe-4S] cluster (29)
Pathways recorded on its proteins:
- Protein modification; peptidyl-diphthamide biosynthesis (29)

Swiss-Prot proteins (29 in 29 organisms):
- Aspergillus fumigatus (strain ATCC MYA-4609 / CBS 101355 / FGSC A1100 / Af293) (Neosartorya fumigata): dph1 (Q4X0S7)
- Aspergillus nidulans (strain FGSC A4 / ATCC 38163 / CBS 112.46 / NRRL 194 / M139) (Emericella nidulans): dph1 (Q5AZJ7)
- Bos taurus (Bovine): DPH1 (Q3SYT1)
- Caenorhabditis elegans: dph-1 (P49958)
- Candida albicans (strain SC5314 / ATCC MYA-2876) (Yeast): DPH1 (Q59MG1)
- Candida glabrata (strain ATCC 2001 / BCRC 20586 / JCM 3761 / NBRC 0622 / NRRL Y-65 / CBS 138) (Yeast) (Nakaseomyces glabratus): DPH1 (Q6FTG1)
- Cricetulus griseus (Chinese hamster) (Cricetulus barabensis griseus): DPH1 (A0A8C2MDK8)
- Cryptococcus deneoformans (strain B-3501A) (Cryptococcus neoformans var. neoformans serotype D): DPH1 (P0CN19)
- Cryptococcus deneoformans (strain JEC21 / ATCC MYA-565) (Cryptococcus neoformans var. neoformans serotype D): DPH1 (P0CN18)
- Danio rerio (Zebrafish) (Brachydanio rerio): dph1 (Q567W6)
- Debaryomyces hansenii (strain ATCC 36239 / CBS 767 / BCRC 21394 / JCM 1990 / NBRC 0083 / IGC 2968) (Yeast) (Torulaspora hansenii): DPH1 (Q6BPU5)
- Dictyostelium discoideum (Social amoeba): dph1 (Q54PW5)
- Encephalitozoon cuniculi (strain GB-M1) (Microsporidian parasite): DPH1 (Q8SUZ5)
- Eremothecium gossypii (strain ATCC 10895 / CBS 109.51 / FGSC 9923 / NRRL Y-1056) (Yeast) (Ashbya gossypii): DPH1 (Q75AZ9)
- Gallus gallus (Chicken): DPH1 (Q5ZHX9)
- Gibberella zeae (strain ATCC MYA-4620 / CBS 123657 / FGSC 9075 / NRRL 31084 / PH-1) (Wheat head blight fungus) (Fusarium graminearum): DPH1 (Q4IQ72)
- Homo sapiens (Human): DPH1 (Q9BZG8)
- Kluyveromyces lactis (strain ATCC 8585 / CBS 2359 / DSM 70799 / NBRC 1267 / NRRL Y-1140 / WM37) (Yeast) (Candida sphaerica): DPH1 (Q6CLC9)
- Methanocaldococcus jannaschii (strain ATCC 43067 / DSM 2661 / JAL-1 / JCM 10045 / NBRC 100440) (Methanococcus jannaschii): dph2 (Q57907)
- Mus musculus (Mouse): Dph1 (Q5NCQ5)
- Mycosarcoma maydis (Corn smut fungus) (Ustilago maydis): DPH1 (Q4PA25)
- Nematostella vectensis (Starlet sea anemone): dph1 (A7SLX5)
- Neurospora crassa (strain ATCC 24698 / 74-OR23-1A / CBS 708.71 / DSM 1257 / FGSC 987): dph-1 (Q7SC98)
- Penaeus vannamei (Whiteleg shrimp) (Litopenaeus vannamei): Q3T7C9
- Pyrococcus horikoshii (strain ATCC 700860 / DSM 12428 / JCM 9974 / NBRC 100139 / OT-3): dph2 (O58832)
- Saccharomyces cerevisiae (strain ATCC 204508 / S288c) (Baker's yeast): DPH1 (P40487)
- Schizosaccharomyces pombe (strain 972 / ATCC 24843) (Fission yeast): dph1 (O59713)
- Xenopus laevis (African clawed frog): dph1 (Q6GPQ5)
- Yarrowia lipolytica (strain CLIB 122 / E 150) (Yeast) (Candida lipolytica): DPH1 (Q6C0S8)

This is EC 2.5.1.108, 2-(3-amino-3-carboxypropyl)histidine synthase.
Class: Transferases (EC 2.-.-.-) > Transferring alkyl or aryl groups, other than methyl groups (EC 2.5.-.-) > Transferring alkyl or aryl groups, other than methyl groups (EC 2.5.1.-)
Comments:
- Modifies a histidine residue of the translation elongation factor 2 (EF2) via a 3-amino-3-carboxypropyl radical.
- The enzyme is present in archae and eukaryotes but not in eubacteria.
- Part of diphthamide biosynthesis.
- Formerly EC 2.5.1.n7.
